Organism: Gloeobacter violaceus (strain ATCC 29082 / PCC 7421)

Sub-pathway: L-leucine from 3-methyl-2-oxobutanoate
Step 1 of 4: 2-isopropylmalate synthase, gene leuA (gll2290), UniProt Q7NI93, EC 2.3.3.13
  3-methyl-2-oxobutanoate + acetyl-CoA + H2O = (2S)-2-isopropylmalate + CoA + H(+) [RHEA:21524]
  Cofactors: Mn(2+)
  Location: Cytoplasm
  Evidence for the pathway: by sequence model
Step 2 of 4: 3-isopropylmalate dehydratase large subunit, gene leuC (glr3417), UniProt Q7NFV7, EC 4.2.1.33
  (2R,3S)-3-isopropylmalate = (2S)-2-isopropylmalate [RHEA:32287]
  Cofactors: [4Fe-4S] cluster
  Function: Catalyzes the isomerization between 2-isopropylmalate and 3-isopropylmalate, via the formation of 2-isopropylmaleate.
  Evidence for the pathway: by sequence model
Step 3 of 4: 3-isopropylmalate dehydrogenase, gene leuB (gll3551), UniProt Q7NFH4, EC 1.1.1.85
  (2R,3S)-3-isopropylmalate + NAD(+) = 4-methyl-2-oxopentanoate + CO2 + NADH [RHEA:32271]
  Cofactors: Mg(2+), Mn(2+)
  Location: Cytoplasm
  Evidence for the pathway: by sequence model

Pathway: L-leucine biosynthesis (amino-acid biosynthesis) in Gloeobacter violaceus (strain ATCC 29082 / PCC 7421).
